Glycerophospholipid metabolism in Burkholderia orbicola (strain AU 1054)

Class: Membrane lipid metabolism

Member: Glycerol-3-phosphate dehydrogenase [NAD(P)+], gene gpsA (Bcen_2239), UniProt Q1BTB5, EC 1.1.1.94
  dihydroxyacetone phosphate + NADH + H(+) => sn-glycerol 3-phosphate + NAD(+) [RHEA:11092]
  dihydroxyacetone phosphate + NADPH + H(+) => sn-glycerol 3-phosphate + NADP(+) [RHEA:11096]
  Location: Cytoplasm
  Evidence for the pathway: by sequence model
